SPRN (shadow of prion protein homolog (zebrafish))
Signalling relations curated in SPIKE. Organism: Homo sapiens.

Interacts with: RNF216 (Y2H) [PMID 16169070]; STRN4 (Y2H) [PMID 17145710]